LldR regulon
Pseudomonas fluorescens Pf-5, RegPrecise 3

Biological process: Lactate utilization
Effector: L-lactate
Regulator family: GntR/Others
Regulator locus tag: PFL_0818
Regulog: LldR - Pseudomonadaceae
Regulator type: Transcription factor
Regulation mode: repressor
Size: 6 genes in 2 operons
Method: comparative genomics reconstruction; positions are relative to the first gene's start codon

Regulated operons:
- lldR. Site: AATTGGTAAGACCAATT at -210 (score 6.1). Genes: lldR (PFL_0818): Lactate-responsive regulator LldR in Enterobacteria, GntR family.
- lldP-lldE-lldF-lldG-dld. Site: AATTGGTCTTACCAATT at -68 (score 6.5). Genes: lldP (PFL_0817): L-lactate permease; lldE (PFL_0816): L-lactate dehydrogenase, Fe-S oxidoreductase subunit LldE; lldF (PFL_0815): L-lactate dehydrogenase, iron-sulfur cluster-binding subunit LldF; lldG (PFL_0814): L-lactate dehydrogenase, subunit LldG; dld (PFL_0813): D-Lactate dehydrogenase (EC 1.1.2.5).
